Subunit: CYBA
Organism: Homo sapiens

Complexes listed under this subunit:
- CYBB, CYBA, CYBC1 [PDB; PDB:8kei]
- CYBB, CYBA [PDB; PDB:7u8g, PDB:8gz3, PDB:8x2l]